Caption: The processing of NY-ESO-1 relies on atypical ubiquitination occurring on non-lysine sites. The presence of the NY-ESO-1157–165 antigenic peptide at the C terminus of the 180-amino acid-long NY-ESO-1 full-length protein required the protein to be fully synthetized before ubiquitination. Following translation, the full-length NY-ESO-1 protein was subjected to both typical and atypical ubiquitination on Lys-124 and on non-canonical sites (Ser-Thr), respectively. The removal of Lys-124 abrogated the formation of Lys-48-linked poly-Ub chains, which was also accompanied by increased generation of atypical chains. Despite these qualitative and quantities differences, both the wild-type and lysine-less forms of NY-ESO-1 converged on the same regulatory proteasome-mediated MHC class I processing pathway involving the Rpn10 and Rpn13 19S subunits as well as the trypsin-like activity of the β2 standard subunit. This eventually leads to similar production of antigenic peptides, which are equally presented on HLA-A*0201 molecules.
Paper: Major Histocompatibility Complex (MHC) Class I Processing of the NY-ESO-1 Antigen Is Regulated by Rpn10 and Rpn13 Proteins and Immunoproteasomes following Non-lysine Ubiquitination. Richard Golnik, et al. J Biol Chem. 2016 Apr 15;291(16):8805-8815. PMC4861448, FIGURE 10
Pathway figure: The processing of NY-ESO-1 relies on atypical ubiquitination occurring on non-lysine sites
